Organism: Homo sapiens
Assembly: Heterodimer

Components:
- CEBPA (CCAAT/enhancer-binding protein alpha, UniProt P49715), 1 copy
- BATF (Basic leucine zipper transcriptional factor ATF-like, UniProt Q16520), 1 copy

Evidence: physical interaction evidence used in manual assertion (ECO:0000353); intact:EBI-26586446
References: PMID 28186491, PMID 23661758

Complex: bZIP transcription factor complex, BATF-CEBPA
Complex Portal accession: CPX-7006
Also called: CEBPA-BATF transcription factor complex

Transcription factor complex which binds to a specific DNA consensus sequence to regulate transcription. The DNA recognition sequence depends on the composition of the bZIP dimer with the complex either binding to the preferred region of one of the partners or to a novel bZIP cognate site.

Properties: Dimerization is mediated by the basic leucine-zipper (bZIP) 60-80 amino acid domain, consisting of a highly conserved DNA binding basic region and a more diversified leucine zipper dimerization region. The latter domain adopts an alpha helical structure where leucine, or leucine-like, side chains line up on the same side of the helix and interact with the alpha helix of the leucine zipper of the other family member to enable dimer formation. DNA binding specificity appears to be linked to low-affinity binding sites which guide transcription factors to their cognate target sites.

Gene Ontology: regulation of transcription by RNA polymerase II (GO:0006357); nucleus (GO:0005634); RNA polymerase II transcription regulatory region sequence-specific DNA binding (GO:0000977); DNA-binding transcription factor activity, RNA polymerase II-specific (GO:0000981); RNA polymerase II transcription regulator complex (GO:0090575)